Tfh Cell
Rostock disease maps (immune cells, liver, lysosome). Organism: Homo sapiens.

Reactions and influences:
- IL6R [Tfh cell] + IL6 => IL6R:IL6 [Tfh cell] (association; PMID 25123277)
- IL6R:IL6 [Tfh cell] activates tfh signaling pathway via jak-stat [Tfh cell]
- STAT3 [Tfh cell] => STAT3 [Tfh cell] (catalysed by tfh signaling pathway via jak-stat [Tfh cell])
- BCL6 gene [nuclus] => BCL6 mRNA [nuclus] (transcription; catalysed by STAT3 [Tfh cell]; PMID 25123277)
- IL21 gene [nuclus] => IL21 mRNA [nuclus] (transcription; catalysed by STAT3 [Tfh cell]; PMID 25123277)
- BCL6 mRNA [nuclus] => BCL6 (translation)
- PDCD1 mRNA [nuclus] => PDCD1 (translation; catalysed by BCL6)
- ICOS mRNA [nuclus] => ICOS (translation; catalysed by BCL6)
- PDCD1 => PDCD1 (transport; PMID 24751819)
- PDCD1 activates b cell response (PMID 29163552)
- ICOS => ICOS (transport; PMID 24751819)
- ICOS activates b cell response (PMID 29163552)
- IL21 mRNA [nuclus] => IL21 (translation)
- IL21 => IL21 (transport; PMID 24751819)
- IL21R [Tfh cell] + IL21 => IL21R:IL21 [Tfh cell] (association; PMID 25123277)
- IL21 activates b cell response (PMID 29163552)
- IL21R:IL21 [Tfh cell] activates tfh signaling pathway via jak-stat [Tfh cell]
- Tfh proteins (BCL6:IL21:ICOS:PDCD1) {family} [Tfh cell] activates Tfh response [Tfh cell]
- ICOS gene [nuclus] => ICOS mRNA [nuclus] (transcription)
- PDCD1 gene [nuclus] => PDCD1 mRNA [nuclus] (transcription)

Genes: BCL6, IL21, ICOS, PDCD1, IL6R, IL6, IL21R, STAT3

Outcomes and processes: b cell response, Tfh response, tfh signaling pathway via jak-stat